Text mining of the figure suggests these Homo sapiens genes: SUFU, GPR161, BOC, SMO, GLI2, GLI3

Caption: Canonical SMO-dependent HH/GLI signaling. (A) Pathway repression and GLI repressor formation in the absence of HH ligand protein. Unliganded PTCH1 prevents the ciliary translocation of the pathway effector SMO. GRP161 contributes to pathway silencing by increasing cAMP levels and PKA activity, resulting in enhanced GLI repressor formation. (B) Binding of HH ligand protein to its receptor PTCH triggers endocytic internalization of PTCH, thereby allowing ciliary entry and activation of SMO. Ciliary SMO attenuates PKA activity, thereby promoting the formation of unprocessed GLI activator forms and transcriptional activation of HH/GLI target genes, respectively.
Paper: Next-Generation Hedgehog/GLI Pathway Inhibitors for Cancer Therapy. Elisabeth Peer, et al. Cancers (Basel). 2019 Apr;11(4):538. PMC6520835, F1
Pathway figure: Canonical SMO-dependent HH/GLI signaling
